EC 3.2.1.24: alpha-mannosidase (BRENDA) (part 5 of 7)
Reaction: 2-O-alpha-D-mannopyranosyl-D-mannopyranose + H2O = 2 alpha-D-mannopyranose

Protein in Thermotoga maritima: studied in [Nakajima 2003, Nakajima 2006]
Natural substrates and products in Thermotoga maritima: the exo-type cytosolic class II enzyme cleaves off alpha-1,2-, alpha-1,3-, and alpha-1,6-mannose residues [Nakajima 2006]
Substrates and products in Thermotoga maritima: p-nitrophenyl-alpha-D-mannopyranoside + H2O -> p-nitrophenol + alpha-D-mannose [Nakajima 2003]
Metals and ions in Thermotoga maritima: Cd2+ (maximal activity of 56 U/mg is reached at 1 mM CoCl2. Inactive in absence of metal ion) [Nakajima 2003]; Co2+ (maximal activity of 51 U/mg is reached at 1 mM CoCl2. Inactive in absence of metal ion) [Nakajima 2003]; Cr2+ (weak activation) [Nakajima 2003]; Zn2+ (weak activation) [Nakajima 2003]; Cd2+ (preferred divalent cation) [Nakajima 2006]; Co2+ (preferred divalent cation) [Nakajima 2006]
Inhibitors (-) in Thermotoga maritima: no inhibition by 1-deoxymannojirimycin [Nakajima 2003]; swainsonine (competitive) [Nakajima 2003]
Ki in Thermotoga maritima: 0.00068 mM for swainsonine [Nakajima 2003]
Specific activity in Thermotoga maritima: 5.62 µmol/min/mg [Nakajima 2003]; 4.2 µmol/min/mg (purified recombinant TM1851) [Nakajima 2006]
Localisation in Thermotoga maritima: cytosol [Nakajima 2003, Nakajima 2006]
Subunits in Thermotoga maritima: dimer (2 * 110000, SDS-PAGE) [Nakajima 2003]
Molecular weight in Thermotoga maritima: 110000 Da (2 * 110000, SDS-PAGE) [Nakajima 2003]; 230000 Da (gel filtration) [Nakajima 2003]
pH optimum in Thermotoga maritima: 6 [Nakajima 2003]
pH range in Thermotoga maritima: 5-8 (pH 5.0: about 80% of maximal activity, pH 8.0: about 50% of maximal activity) [Nakajima 2003]
Temperature optimum in Thermotoga maritima: 80 °C [Nakajima 2003]
Temperature range in Thermotoga maritima: 60-90 °C (60°C: about 50% of maximal activity, 80°C: optimum, 90°C: about 20% of maximal activity) [Nakajima 2003]
Crystal structure in Thermotoga maritima: purified recombinant TM1851, sitting drop vapour diffusion method, optimal conditions: 0.001 ml of protein solution containing 5.3 mg/ml protein in 5 mM sodium phosphate and 150 mM NaCl, pH 6.8, mixed with an equal volume of reservoir solution containing 4% w/v PEG 6000, 50 mM sodium phosphate, pH 6.0, and 0.5 M NaCl, 1 day at 25°C, X-ray diffraction structure determination and preliminary analysis at 2.9 A resolution [Nakajima 2006]
Cloning in Thermotoga maritima: expression in Escherichia coli [Nakajima 2003]; TM1851, expression in Escherichia coli [Nakajima 2006]
Purification in Thermotoga maritima: recombinant TM1851 from Escherichia coli by ion exchange and hydroxyapatite chromatography, and gel filtration [Nakajima 2006]
Names used in Thermotoga maritima: TMM [Nakajima 2003]; class II alpha-mannosidase [Nakajima 2006]; the enzyme belongs to the glycoside hydrolase family 38 [Nakajima 2006]; TM1851 [Nakajima 2006]

Protein in Gallus gallus: chicken [Yamashiro 1997]; studied in [Yamagishi 2002]
Natural substrates and products in Gallus gallus: Man9GlcNAc + H2O -> Manalpha(1-6)[Manalpha(1-2)Manalpha(1-2)Manalpha(1-3)]Manbeta(1-4)GlcNAc + alpha-D-mannopyranose (Co2+ activated alpha-mannosidase; product: end products) [Yamashiro 1997]; Manalpha(1-6)[Manalpha(1-3)]Manalpha(1-6)[Manalpha(1-)]Manbeta(1-4)GlcNAc + H2O -> alpha-D-mannopyranose + ? (4 times faster hydrolysis than Manalpha(1-6)[Manalpha(1-3)]Manalpha(1-6)[Manalpha(1-3)]Manbeta(1-4)GlcNAcbeta(1-4)GlcNAc) [Yamashiro 1997]; Manalpha(1-6)[Manalpha(1-3)]Manalpha(1-6)[Manalpha(1-3)]Manbeta(1-4)GlcNAcbeta(1-4)GlcNAc + H2O -> alpha-D-mannopyranose + ? [Yamashiro 1997]; Man-alpha-(1-2)-Man-alpha-(1-6)-[Man-alpha-(1-2)-Man-alpha-(1-3)]-Manalpha-(1-6)-[Man-alpha-(1-2)-Man-alpha-(1-2)-Man-alpha-(1-3)]-Man-beta(1-4)GlcNAc + H2O -> ? [Yamagishi 2002]
Substrates and products in Gallus gallus: p-nitrophenyl-alpha-D-mannopyranoside + H2O -> p-nitrophenol + alpha-D-mannopyranose [Yamashiro 1997]; Man-alpha-(1-2)-Man-alpha-(1-6)-[Man-alpha-(1-2)-Man-alpha-(1-3)]-Manalpha-(1-6)-[Man-alpha-(1-2)-Man-alpha-(1-2)-Man-alpha-(1-3)]-Man-beta(1-4)GlcNAc + H2O -> Man-alpha-(1-6)-[Man-alpha-(1-2)-Man-alpha-(1-2)-Man-alpha(1-3)]-Man-beta-(1-4)-GlcNAc + alpha-mannose (product: end product in presence of Co2+. Before treatment with Co(II) the enzyme is able to cleave a single Manalpha1-2 residue from the substrate to give Man-alpha(1-6)-[Man-alpha-(1-2)-Man-alpha-(1-3)]Man-alpha-(1-6)-[Man-alpha-(1-2)-Man-alpha-(1-2)-Man-alpha-(1-3)]Man-beta-(1-4)-GlcNAc as the end product) [Yamagishi 2002]; p-nitrophenyl alpha-mannoside + H2O -> p-nitrophenol + alpha-mannose [Yamagishi 2002]
Metals and ions in Gallus gallus: Co2+ (24fold activation after preincubation with 1 mM) [Yamashiro 1997]; Co2+ (activates, purified enzyme carries two Co2+ ions, the enzyme treated with Co2+ carries four. Co2+ regulates the substrate specificity of the enzyme. The Co2+-treated enzyme produces Man-alpha-(1-6)-[Man-alpha-(1-2)-Man-alpha-(1-2)-Man-alpha-(1-3)]-Man-beta-(1-4)-GlcNAc and alpha-D-mannose as end products from Man-alpha-(1-2)-Man-alpha-(1-6)-[Man-alpha-(1-2)-Man-alpha-(1-3)]-Manalpha-(1-6)-[Man-alpha-(1-2)-Man-alpha-(1-2)-Man-alpha-(1-3)]-Man-beta(1-4)GlcNAc in presence of Co2+. Before tretament with Co2+ the enzyme is able to cleave a single Man-alpha-(1-2) residue from Man-alpha-(1-2)-Man-alpha-(1-6)-[Man-alpha-(1-2)-Man-alpha-(1-3)]-Manalpha-(1-6)-[Man-alpha-(1-2)-Man-alpha-(1-2)-Man-alpha-(1-3)]-Man-beta(1-4)GlcNAc to give Man-alpha-(1-6)-[Man-alpha-(1-2)-Man-alpha(1-3)]-Man-alpha-(1-6)-[Man-alpha-(1-2)-Man-alpha-(1-2)-Man-alpha(1-3)]-Man-beta-(1-4)-GlcNAc as the end product) [Yamagishi 2002]
Inhibitors (-) in Gallus gallus: 1-deoxymannojirimicin (19% inhibition at 0.01 mM) [Yamashiro 1997]; Cu2+ (complete inhibition of the Co2+ activated enzyme at 0.5 mM) [Yamashiro 1997]; Pb2+ (complete inhibition of the Co2+ activated enzyme at 0.5 mM) [Yamashiro 1997]; swainsonine (complete inhibition of the Co2+ activated enzyme at 0.01 mM) [Yamashiro 1997]; Zn2+ (complete inhibition of the Co2+ activated enzyme at 0.5 mM) [Yamashiro 1997]
KM in Gallus gallus: 0.44 mM for Manalpha(1-6)[Manalpha(1-3)]Manalpha(1-6)[Manalpha(1-)]Manbeta(1-4)GlcNAc [Yamashiro 1997]; 0.037 mM for Man9GlcNAc (pH 7.0, 37°C, Co2+-treated enzyme) [Yamagishi 2002]; 0.46 mM for Man9GlcNAc (pH 7.0, 37°C, not treated with Co(II)) [Yamagishi 2002]
Specific activity in Gallus gallus: 11 µmol/min/mg [Yamashiro 1997]
Localisation in Gallus gallus: cytosol [Yamagishi 2002]
Source tissue in Gallus gallus: oviduct [Yamashiro 1997, Yamagishi 2002]
Subunits in Gallus gallus: tetramer (4 * 110000, SDS-PAGE) [Yamashiro 1997]
Molecular weight in Gallus gallus: 110000 Da (4 * 110000, SDS-PAGE) [Yamashiro 1997]; 480000 Da (gel filtration) [Yamashiro 1997]
pH optimum in Gallus gallus: 6.8 [Yamashiro 1997]
Stability in Gallus gallus: stable in the presence of Co2+ at 37°C [Yamashiro 1997]
Purification in Gallus gallus: to homogeneity, chromatography steps [Yamashiro 1997]
Names used in Gallus gallus: neutral alpha-mannosidase [Yamashiro 1997]

Protein in Trypanosoma cruzi: studied in [Vandersall-Nairn 1998]; lysosomal type [Swanson 1992]
Substrates and products in Trypanosoma cruzi: 4-methylumbelliferyl-alpha-D-mannopyranoside + H2O -> 4-methylumbelliferone + alpha-D-mannopyranose [Vandersall-Nairn 1998, Swanson 1992]; Manalpha(1-2)Manalpha(1-2)Manalpha(1-6)Manalpha(1-4)-anhydromannitol + H2O -> Manalpha(1-2)Manalpha(1-6)Manalpha(1-4)-anhydromannitol + Manalpha(1-6)Manalpha(1-4)-anhydromannitol + Manalpha(1-4)anhydromannitol + anhydromannitol + alpha-D-mannose (product: equal amounts, but only traces of Manalpha(1-4)-anhydromannitol) [Vandersall-Nairn 1998]; p-nitrophenyl-alpha-D-mannopyranoside + H2O -> p-nitrophenol + alpha-D-mannopyranose [Vandersall-Nairn 1998, Swanson 1992]
Inhibitors (-) in Trypanosoma cruzi: swainsonine (50% inhibition at 0.00024 mM) [Vandersall-Nairn 1998]; swainsonine (complete inhibition at 0.008 mM) [Swanson 1992]
Ki in Trypanosoma cruzi: 0.00024 mM for swainsonine [Vandersall-Nairn 1998]
KM in Trypanosoma cruzi: 4.3 mM for p-nitrophenyl-alpha-D-mannopyranoside [Vandersall-Nairn 1998]; 5.2 mM for 4-methylumbelliferyl-alpha-D-mannopyranoside [Vandersall-Nairn 1998]; 1.8 mM for 4-methylumbelliferyl-alpha-D-mannopyranoside [Swanson 1992]
Specific activity in Trypanosoma cruzi: 0.72 µmol/min/mg [Vandersall-Nairn 1998]; 16.33 µmol/min/mg [Swanson 1992]
Source tissue in Trypanosoma cruzi: epimastigote [Vandersall-Nairn 1998, Swanson 1992]
Post-translational modification in Trypanosoma cruzi: glycoprotein (presence of N-glycans) [Vandersall-Nairn 1998]; glycoprotein (only N-linked high-mannose-type oligosaccharides) [Swanson 1992]
Subunits in Trypanosoma cruzi: tetramer (heterotetramer composed of 57000 + 46000 subunits, SDS-PAGE, endo H deglycosylation) [Vandersall-Nairn 1998]; tetramer (4 * 58000, SDS-PAGE) [Swanson 1992]
Molecular weight in Trypanosoma cruzi: 359000 Da (gel filtration) [Vandersall-Nairn 1998]; 58000 Da (4 * 58000, SDS-PAGE) [Swanson 1992]; 240000 Da (gel filtration) [Swanson 1992]
pH optimum in Trypanosoma cruzi: 3.5 [Vandersall-Nairn 1998, Swanson 1992]
pH stability in Trypanosoma cruzi: 3 (40% remaining activity) [Swanson 1992]; 4.5 (45% remaining activity) [Swanson 1992]
Cloning in Trypanosoma cruzi: expression in Pichia pastoris [Vandersall-Nairn 1998]
Purification in Trypanosoma cruzi: recombinant protein, to homogeneity [Vandersall-Nairn 1998]; to homogeneity, chromatography steps [Swanson 1992]
Names used in Trypanosoma cruzi: acid alpha-mannosidase [Vandersall-Nairn 1998]

Protein in Aspergillus sp.: studied in [Gaikwald 1995]
Natural substrates and products in Aspergillus sp.: alpha-(1-2)-mannobiose + H2O -> alpha-D-mannopyranose + D-mannopyranose [Gaikwald 1995]; alpha-(1-3)-mannobiose + H2O -> alpha-D-mannopyranose + D-mannopyranose (highest activity and affinity) [Gaikwald 1995]; alpha-(1-6)-mannobiose -> alpha-D-mannopyranose + D-mannopyranose (low activity) [Gaikwald 1995]; Man6-glycopeptide + H2O -> alpha-D-mannopyranose + ? [Gaikwald 1995]; Man9-glycopeptide + H2O -> alpha-D-mannopyranose + ? [Gaikwald 1995]
Substrates and products in Aspergillus sp.: alpha-(1-6)-mannobiose + H2O -> alpha-D-mannopyranose (low activity) [Gaikwald 1995]; p-nitrophenyl-alpha-D-mannopyranoside + H2O -> p-nitrophenol + alpha-D-mannopyranose [Gaikwald 1995]
Inhibitors (-) in Aspergillus sp.: alpha-D-mannopyranose (55% inhibition at 30 mM) [Gaikwald 1995]; Co2+ (46% inhibition at 1 mM) [Gaikwald 1995]; Cu2+ (complete inhibition at 1 mM) [Gaikwald 1995]; D-glucose (67% inhibition at 30 mM) [Gaikwald 1995]; Fe2+ (54% inhibition at 1 mM) [Gaikwald 1995]; Hg2+ (complete inhibition at 1 mM) [Gaikwald 1995]; Mn2+ (slight inhibition at 1 mM) [Gaikwald 1995]
KM in Aspergillus sp.: 0.083 mM for p-nitrophenyl-alpha-D-mannopyranoside [Gaikwald 1995]
Specific activity in Aspergillus sp.: 0.36 µmol/min/mg [Gaikwald 1995]
Localisation in Aspergillus sp.: extracellular [Gaikwald 1995]
Source tissue in Aspergillus sp.: cell culture [Gaikwald 1995]
Post-translational modification in Aspergillus sp.: glycoprotein (3.8% neutral sugar content) [Gaikwald 1995]
Subunits in Aspergillus sp.: hexamer (6 * 69200, SDS-PAGE) [Gaikwald 1995]
Molecular weight in Aspergillus sp.: 69200 Da (6 * 69200, SDS-PAGE) [Gaikwald 1995]; 412000 Da (gel filtration) [Gaikwald 1995]
pH optimum in Aspergillus sp.: 6-6.5 [Gaikwald 1995]
Temperature optimum in Aspergillus sp.: 50 °C [Gaikwald 1995]
Thermal stability in Aspergillus sp.: 25 °C (stable for 16 h) [Gaikwald 1995]; 50 °C (stable for 30 min at pH 6.0) [Gaikwald 1995]
Purification in Aspergillus sp.: to homogeneity, preparative PAGE [Gaikwald 1995]

Protein in Solanum lycopersicum: studied in [Hossain 2009, Hossain 2010]
Substrates and products in Solanum lycopersicum: 4-nitrophenyl-alpha-D-mannopyranoside + H2O -> 4-nitrophenol + alpha-D-mannopyranose [Hossain 2009, Hossain 2010]; enzyme hydrolyzes alpha-mannosidase linkages from both high-mannose type and plant complex type N-glycan, but prefers a truncated plant complex type structure to high-mannose type N-glycans bearing alpha-(1,2)-mannosyl residues [Hossain 2009]; enzyme is active toward both high-mannose type and truncated plant complex type N-glycans. It prefers truncated plant complex type N-glycans [Hossain 2009]; enzyme cleaves alpha1-2, 1-3 and 1-6 mannosidic linkage from both high-mannose and truncated complex-type N-glycans [Hossain 2010]
Inhibitors (-) in Solanum lycopersicum: 1-deoxy-mannojirimycin (complete inhibition) [Hossain 2009]; Co2+ [Hossain 2009]; Cu2+ [Hossain 2009]; swainsonine (complete inhibition) [Hossain 2009]; 1-deoxymannojirimycin [Hossain 2010]; swainsonine [Hossain 2010]
KM in Solanum lycopersicum: 1.8 mM for 4-nitrophenyl-alpha-D-mannopyranoside (pH 5.0) [Hossain 2009]
Source tissue in Solanum lycopersicum: fruit [Hossain 2009]
Subunits in Solanum lycopersicum: tetramer (2 * 70000, L-subunit, + 2 * 47000, S-subunit, SDS-PAGE) [Hossain 2009]
Molecular weight in Solanum lycopersicum: 47000 Da (2 * 70000, L-subunit, + 2 * 47000, S-subunit, SDS-PAGE) [Hossain 2009]; 70000 Da (2 * 70000, L-subunit, + 2 * 47000, S-subunit, SDS-PAGE) [Hossain 2009]; 230000 Da (gel filtration) [Hossain 2009]; 116000 Da (predicted from cDNA) [Hossain 2010]
pH optimum in Solanum lycopersicum: 5 (substrate 4-nitrophenyl-alpha-D-mannopyranoside) [Hossain 2009]; 6 (substrate Man8GlcNAc2-pyridylaminoside) [Hossain 2009]; 5.5 [Hossain 2010]
pH range in Solanum lycopersicum: 8 (23% of maximum activity) [Hossain 2009]
Temperature optimum in Solanum lycopersicum: 40 °C [Hossain 2009]; 37 °C (assay at) [Hossain 2010]
Cloning in Solanum lycopersicum: expressed in Escherichia coli as a His-tagged fusion protein [Hossain 2010]
Purification in Solanum lycopersicum: from amture red fruit [Hossain 2009]; using Ni-NTA chromatography [Hossain 2010]
Names used in Solanum lycopersicum: acidic alpha-mannosidase [Hossain 2010]

Protein in Aspergillus phoenicis: studied in [Shigematsu 1986, Ichishima 1981, Amano 1986]
Natural substrates and products in Aspergillus phoenicis: 2-O-alpha-D-mannopyranosyl-D-mannopyranose + H2O -> 2 D-mannopyranose [Shigematsu 1986]; TAKA-amylase A + H2O -> alpha-D-mannopyranose + ? (from Aspergillus oryzae, hydrolysis of a single Man-1,2-linkage) [Shigematsu 1986]; mannan + H2O -> alpha-D-mannose + ? (from baker's and sake yeast) [Ichishima 1981]; mannan + H2O -> alpha-D-mannose + ? (specific for alpha-1,2-linked mannopyranosyl residues) [Ichishima 1981]; Man3GlcNAc2 + H2O -> Man2GlcNAc2 + alpha-D-mannopyranose (Man-1,6-linkage only hydrolysed after its Man-1,3-residue is removed) [Amano 1986]; Man5GlcNAc2 + H2O -> Man4GlcNAc2 + alpha-D-mannopyranose (cleaves Man-alpha-(1-3)-linkage 10times faster than the Man-1,6 and the Man-1,2-linkages; product: mixture of three isomeric oligosaccharides) [Amano 1986]
Substrates and products in Aspergillus phoenicis: mannobiose + H2O -> ? [Shigematsu 1986]
Metals and ions in Aspergillus phoenicis: Ca2+ (strong activation) [Amano 1986]
Inhibitors (-) in Aspergillus phoenicis: 1-cyclohexyl-3-(2-morpholinyl-4-ethyl)carbodiimide (inhibitory at 25 mM, pseudo-first-order kinetic) [Shigematsu 1986]; Co2+ (slight inhibition at 10 mM) [Shigematsu 1986]; Cu2+ (slight inhibition at 10 mM) [Shigematsu 1986]; EDTA (slight inhibition at 1 mM) [Shigematsu 1986]; Fe2+ (slight inhibition at 10 mM) [Shigematsu 1986]; iodoacetic acid (slight inhibition at 1 mM) [Shigematsu 1986]; methyl-alpha-D-mannopyranoside (20% inhibition at 10 mM) [Shigematsu 1986]; Mn2+ [Shigematsu 1986]
KM in Aspergillus phoenicis: 0.67 mM for mannobiose [Shigematsu 1986]; 0.45 mM for Mannan [Ichishima 1981]; 1.13 mM for Man3GlcNAc2 [Amano 1986]
Localisation in Aspergillus phoenicis: extracellular [Ichishima 1981]
Source tissue in Aspergillus phoenicis: cell culture [Shigematsu 1986, Ichishima 1981, Amano 1986]
Molecular weight in Aspergillus phoenicis: 51000 Da (gel filtration) [Ichishima 1981]
pH optimum in Aspergillus phoenicis: 5 [Ichishima 1981, Amano 1986]
Storage in Aspergillus phoenicis: 4°C or -20°C, 4 months [Amano 1986]
Purification in Aspergillus phoenicis: to homogeneity, chromatography steps [Ichishima 1981, Amano 1986]

Protein in Helianthus annuus: studied in [Lopez-Valbuena 1989]
Substrates and products in Helianthus annuus: p-nitrophenyl-alpha-D-mannopyranoside + H2O -> p-nitrophenol + alpha-D-mannopyranose [Lopez-Valbuena 1989]
Inhibitors (-) in Helianthus annuus: Ag+ (slight inhibition at 1 mM for isoforms I, II) [Lopez-Valbuena 1989]; Ca2+ (slight inhibition at 1 mM) [Lopez-Valbuena 1989]; Cu2+ (complete inhibition at 1 mM) [Lopez-Valbuena 1989]; EDTA (complete inhibition at 1 mM, addition of 1 mM Zn2+ fully restores activity for isoforms II, to 69% for isoforms I) [Lopez-Valbuena 1989]; Fe2+ (complete inhibition at 1 mM) [Lopez-Valbuena 1989]; Hg2+ (slight inhibition at 1 mM for isoforms I,II) [Lopez-Valbuena 1989]; Mg2+ (slight inhibition at 1 mM) [Lopez-Valbuena 1989]; Mn2+ (complete inhibition at 1 mM) [Lopez-Valbuena 1989]
KM in Helianthus annuus: 2.7 mM for p-nitrophenyl-alpha-D-mannopyranoside (isoforms II) [Lopez-Valbuena 1989]; 3.7 mM for p-nitrophenyl-alpha-D-mannopyranoside (isoforms I) [Lopez-Valbuena 1989]
Specific activity in Helianthus annuus: 129.2 µmol/min/mg (isoforms III) [Lopez-Valbuena 1989]; 182 µmol/min/mg (isoforms II) [Lopez-Valbuena 1989]; 199.9 µmol/min/mg (isoforms I) [Lopez-Valbuena 1989]
Source tissue in Helianthus annuus: hypocotyl (three isoforms I, II and III) [Lopez-Valbuena 1989]
Post-translational modification in Helianthus annuus: glycoprotein [Lopez-Valbuena 1989]
Molecular weight in Helianthus annuus: 260000 Da (gel filtration, isoforms I and II) [Lopez-Valbuena 1989]
pH optimum in Helianthus annuus: 4.4 [Lopez-Valbuena 1989]
Temperature optimum in Helianthus annuus: 50 °C [Lopez-Valbuena 1989]
Storage in Helianthus annuus: 4°C, 25 mM sodium phosphate, pH 7.0, 9 months [Lopez-Valbuena 1989]
Purification in Helianthus annuus: to homogeneity, chromatography steps, chromatofocusing [Lopez-Valbuena 1989]

Protein in Styela plicata: sea squirt [Shigeta 1983]
Natural substrates and products in Styela plicata: glycopeptide + H2O -> alpha-D-mannopyranose + ? (from ovalbumin) [Shigeta 1983]; mannan + H2O -> alpha-D-mannose + ? (from baker's and sake yeast) [Shigeta 1983]
Substrates and products in Styela plicata: 1-naphthyl-alpha-D-mannopyranoside + H2O -> 1-naphthol + alpha-D-mannopyranose [Shigeta 1983]; 4-methylumbelliferyl-alpha-D-mannopyranoside + H2O -> 4-methylumbelliferone + alpha-D-mannopyranose [Shigeta 1983]; 6-bromo-2-naphthyl-alpha-D-mannopyranoside + H2O -> 6-bromo-2-naphthol + alpha-D-mannopyranose [Shigeta 1983]; p-nitrophenyl-alpha-D-mannopyranoside + H2O -> p-nitrophenol + alpha-D-mannopyranose [Shigeta 1983]
Metals and ions in Styela plicata: Zn2+ (enhanced activity at 0.3-1 mM) [Shigeta 1983]
Inhibitors (-) in Styela plicata: Cu2+ [Shigeta 1983]; diisopropylfluorophosphate (42% inhibition at 10 mM) [Shigeta 1983]; EDTA (addition of Zn2+ restores inhibitory effect) [Shigeta 1983]; Fe2+ [Shigeta 1983]; Hg2+ [Shigeta 1983]
Specific activity in Styela plicata: 37 µmol/min/mg [Shigeta 1983]
Source tissue in Styela plicata: viscus [Shigeta 1983]
Subunits in Styela plicata: tetramer (4 * 70000, SDS-PAGE) [Shigeta 1983]
Molecular weight in Styela plicata: 70000 Da (4 * 70000, SDS-PAGE) [Shigeta 1983]; 275000 Da (gel filtration) [Shigeta 1983]
pH optimum in Styela plicata: 3.4 [Shigeta 1983]
pH range in Styela plicata: 4-6 [Shigeta 1983]
Storage in Styela plicata: -20°C, pH 6.0, 50% glycerol, 3 months [Shigeta 1983]
Purification in Styela plicata: to homogeneity, chromatography steps [Shigeta 1983]

Protein in Medicago sativa: alfalfa [Curdel 1980]
Substrates and products in Medicago sativa: p-nitrophenyl-alpha-D-mannopyranoside + H2O -> p-nitrophenol + alpha-D-mannopyranose [Curdel 1980]
Inhibitors (-) in Medicago sativa: Ag+ [Curdel 1980]; Cd2+ [Curdel 1980]; Cu2+ [Curdel 1980]; EDTA (addition of Zn2+ restores inhibitory effect) [Curdel 1980]; Fe2+ [Curdel 1980]; Fe3+ [Curdel 1980]; Hg2+ [Curdel 1980]; Zn2+ [Curdel 1980]
KM in Medicago sativa: 2.3 mM for p-nitrophenyl-alpha-D-mannopyranoside [Curdel 1980]
Specific activity in Medicago sativa: 215 µmol/min/mg [Curdel 1980]
Source tissue in Medicago sativa: seed [Curdel 1980]
Subunits in Medicago sativa: tetramer (1 * 75000 + 1 * 60000 + 1 * 50000 + 1 * 45000, SDS-PAGE) [Curdel 1980]
Molecular weight in Medicago sativa: 45000 Da (1 * 75000 + 1 * 60000 + 1 * 50000 + 1 * 45000, SDS-PAGE) [Curdel 1980]; 50000 Da (1 * 75000 + 1 * 60000 + 1 * 50000 + 1 * 45000, SDS-PAGE) [Curdel 1980]; 60000 Da (1 * 75000 + 1 * 60000 + 1 * 50000 + 1 * 45000, SDS-PAGE) [Curdel 1980]; 75000 Da (1 * 75000 + 1 * 60000 + 1 * 50000 + 1 * 45000, SDS-PAGE) [Curdel 1980]; 230000 Da (gel filtration, SDS-PAGE) [Curdel 1980]
pH optimum in Medicago sativa: 4.1 [Curdel 1980]
Thermal stability in Medicago sativa: 60 °C (thermal activation up to) [Curdel 1980]
Purification in Medicago sativa: to homogeneity, chromatography steps, preparative electrophoresis [Curdel 1980]

Protein in Lupinus angustifolius: studied in [Plant 1982]
Natural substrates and products in Lupinus angustifolius: alpha-conglutin + H2O -> alpha-D-mannopyranose + ? (lupin seed storage glycoprotein, not active to beta- or gamma-conglutin) [Plant 1982]
Substrates and products in Lupinus angustifolius: methyl-alpha-D-mannnopyranose + H2O -> alpha-D-mannopyranose + methanol [Plant 1982]; p-nitrophenyl-alpha-D-mannopyranoside + H2O -> p-nitrophenol + alpha-D-mannopyranose [Plant 1982]
Metals and ions in Lupinus angustifolius: Zn2+ (maximum activity at 1 mM) [Plant 1982]
Inhibitors (-) in Lupinus angustifolius: Ag+ (97% inhibition at 10 mM) [Plant 1982]; alpha-conglutin (11% inhibition at saturation) [Plant 1982]; alpha-D-mannopyranose (29% inhibition at 10 mM) [Plant 1982]; Cu2+ (10% inhibition at 10 mM, alpha-mannosidase A) [Plant 1982]; EDTA (addition of Zn2+ restores inhibitory effect) [Plant 1982]; Hg2+ (45% inhibition at 10 mM) [Plant 1982]
KM in Lupinus angustifolius: 1.92 mM for p-nitrophenyl-alpha-D-mannopyranoside (alpha-mannosidase A) [Plant 1982]; 2.7 mM for p-nitrophenyl-alpha-D-mannopyranoside (alpha-mannosidase B) [Plant 1982]
Specific activity in Lupinus angustifolius: 1.93 µmol/min/mg (alpha-mannosidase B) [Plant 1982]; 15.94 µmol/min/mg (alpha-mannosidase A) [Plant 1982]
Localisation in Lupinus angustifolius: protein storage vacuole [Plant 1982]
Source tissue in Lupinus angustifolius: cotyledon (alpha-mannosidases A and B) [Plant 1982]
Molecular weight in Lupinus angustifolius: 300000 Da (gel filtration, alpha-mannosidases A and B) [Plant 1982]
pH optimum in Lupinus angustifolius: 4 (alpha-mannosidase A) [Plant 1982]; 4.6 (alpha-mannosidase B) [Plant 1982]
Purification in Lupinus angustifolius: to homogeneity, chromatography steps [Plant 1982]

Protein in Phaseolus vulgaris: studied in [Van der Wilden 1983]; alpha-mannosidases I and II [Paus 1977]
Substrates and products in Phaseolus vulgaris: p-nitrophenyl-alpha-D-mannopyranoside + H2O -> p-nitrophenol + alpha-D-mannopyranose [Van der Wilden 1983, Paus 1977]
Metals and ions in Phaseolus vulgaris: Zn2+ (4 mM required for maximum activity) [Van der Wilden 1983]; Zn2+ (contains 2 mol Zn/mol enzyme) [Paus 1977]
Inhibitors (-) in Phaseolus vulgaris: D-mannono-1,4-lactone (competitive inhibition, Ki: 13 mM) [Paus 1977]
KM in Phaseolus vulgaris: 1.8 mM for p-nitrophenyl-alpha-D-mannopyranoside (alpha-mannosidase I) [Paus 1977]; 2 mM for p-nitrophenyl-alpha-D-mannopyranoside (alpha-mannosidase II) [Paus 1977]
Localisation in Phaseolus vulgaris: cell wall (isoforms III present) [Van der Wilden 1983]; endoplasmic reticulum (3 isoforms present) [Van der Wilden 1983]; protein storage vacuole (isoforms I and II present) [Van der Wilden 1983]; protoplast (isoforms I and II present) [Van der Wilden 1983]
Source tissue in Phaseolus vulgaris: cotyledon (3 isoforms, I, II and III) [Van der Wilden 1983]
Post-translational modification in Phaseolus vulgaris: glycoprotein (alpha-mannosidaseI contains mannose and glucose, alpha-mannosidase II mannose, galactose and glucose) [Paus 1977]
Subunits in Phaseolus vulgaris: dimer (denaturating gel electrophoresis, electron microscopy analysis) [Paus 1977]
Molecular weight in Phaseolus vulgaris: 220000 Da (gel electrophoresis, sedimentation equilibrium analysis) [Paus 1977]
pH optimum in Phaseolus vulgaris: 4.5 [Van der Wilden 1983]; 4.3-4.5 [Paus 1977]
pH stability in Phaseolus vulgaris: 3.3-5.5 (50% activity at pH 3.3 and pH 5.5) [Van der Wilden 1983]
Purification in Phaseolus vulgaris: to homogeneity, immunoabsorbent chromatography [Paus 1977]

Protein in Spodoptera frugiperda: studied in [Kawar 2001]
Substrates and products in Spodoptera frugiperda: Man5GlcNAc2 + 2 H2O -> Man3GlcNAc2 + 2 mannose [Kawar 2001]; Man9GlcNAc2 + H2O -> Man8GlcNAc2 + mannose [Kawar 2001]; no hydrolysis of GlcNAcMan5GlcNAc2 [Kawar 2001]
Metals and ions in Spodoptera frugiperda: Co2+ (0.1 mM enhances activity 30.2fold) [Kawar 2001]; Mn2+ (1 mM enhances activity 6fold) [Kawar 2001]; Ni2+ (0.1 mM, enhances activity to 119% of control) [Kawar 2001]
Inhibitors (-) in Spodoptera frugiperda: EDTA (1 mM, more than 90% inactivation) [Kawar 2001]; swainsonine (IC50: 10 nM) [Kawar 2001]; ZnCl2 (92% inhibition by 1 mM, 56% inhibition by 0.01 mM) [Kawar 2001]
IC50 in Spodoptera frugiperda: 0.00001 mM for swainsonine (IC50: 10 nM) [Kawar 2001]
Localisation in Spodoptera frugiperda: Golgi apparatus [Kawar 2001]
Subunits in Spodoptera frugiperda: SDS-PAGE reveals a major protein of 150000 Da and a minor protein with a MW of 130000 Da [Kawar 2001]
pH optimum in Spodoptera frugiperda: 6.5-6.7 [Kawar 2001]
pH range in Spodoptera frugiperda: 5.7-6.7 (pH 5.7: about 35% of maximal activity, pH 6.5-6.7: optimum) [Kawar 2001]
Stability in Spodoptera frugiperda: glutathione S-transferase/mannosidase III fusion protein is inactivated by freezing [Kawar 2001]
Storage in Spodoptera frugiperda: 4°C, glutathione S-transferase/mannosidase III fusion protein is stable for at least 1 week [Kawar 2001]
Purification in Spodoptera frugiperda: glutathione S-transferase/mannosidase III fusion protein [Kawar 2001]
Names used in Spodoptera frugiperda: alpha-mannosidase III [Kawar 2001]

Protein in Equus caballus: studied in [Retamal 2012]
Substrates and products in Equus caballus: 4-methylumbelliferyl alpha-D-mannopyranoside + H2O -> 4-methylumbelliferone + alpha-D-mannopyranose [Retamal 2012]
Metals and ions in Equus caballus: Co2+ (the neutral enzyme form is activated by Co2+) [Retamal 2012]; the acid enzyme form is not activated by Co2+ [Retamal 2012]; Zn2+ (the acid enzyme form is stabilized or stimulated by Zn2+) [Retamal 2012]
Inhibitors (-) in Equus caballus: swainsonine (swainsonine treatment completely inhibits the acid enzyme form activity below pH 5.0) [Retamal 2012]
KM in Equus caballus: 0.95 mM for 4-methylumbelliferyl alpha-D-mannopyranoside (at pH 5.0 and 37°C) [Retamal 2012]
Function in Equus caballus: physiological function (the acid enzyme form alpha-mannosidase I plays a role in plasma membrane remodeling associated with sperm maturation. The neutral enzyme form alpha-mannosidase II acts as a receptor in the recognition and binding of the complementary carbohydrate moieties present on the zona pellucida) [Retamal 2012]
Localisation in Equus caballus: extracellular [Retamal 2012]
Source tissue in Equus caballus: epididymal fluid (the activity of acid alpha-mannosidase I is highest in the epididymal fluid) [Retamal 2012]; spermatozoon (the activity of neutral alpha-mannosidase II is highest in mature spermatozoa) [Retamal 2012]
Molecular weight in Equus caballus: 154000 Da (gel filtration) [Retamal 2012]
pH optimum in Equus caballus: 3.5-4 (isoform alpha-mannosidase I) [Retamal 2012]
Thermal stability in Equus caballus: 60 °C (80% of initial activity remains after 40-min incubation time at 60°C. After 60 min at this temperature, activity is lost) [Retamal 2012]
Storage in Equus caballus: -20°C, 7, 10 and 30 days, 20%, 30% and 40% loss of activity, respectively [Retamal 2012]
Names used in Equus caballus: alpha-1,4 mannosidase [Retamal 2012]; alpha-D-mannosidase [Retamal 2012]; alpha-mannosidase I (acid enzyme form) [Retamal 2012]; alpha-mannosidase II (neutral enzyme form) [Retamal 2012]

References:
[Vandersall-Nairn 1998] Vandersall-Nairn, A.S.; Merkle, R.K.; O'Brien, K.; Oeltmann, T.N.; Moremen, K.W. Cloning, expression, purification, and characterization of the acid alpha-mannosidase from Trypanosoma cruzi (1998), Glycobiology, 8, 1183-1194.
[Yamashiro 1997] Yamashiro, K.; Itoh, H.; Yamagishi, M.; Natsuka, S.; Mega, T.; Hase, S. Purification and characterization of neutral alpha-mannosidase from hen oviduct: studies on the activation mechanism of Co2+ (1997), J. Biochem., 122, 1174-1181.
[Gaikwald 1995] Gaikwald, S.M.; Keskar, S.S.; Khan, M.I. Purification and characterization of alpha-D-mannosidase from Aspergillus sp. (1995), Biochim. Biophys. Acta, 1250, 144-148.
[Swanson 1992] Swanson, P.M.; Carter, C.E.; Hager, C.; Kim, W.J.; Obermeier, S.; Oeltmann, T.N. Identification and characterization of an alpha-mannosidase from Trypanosoma cruzi (1992), Glycobiology, 2, 563-569.
[Lopez-Valbuena 1989] Lopez-Valbuena, R.; Jorrin, J.; Polanco, A.; Tena, M. Purification and partial characterization of soluble alpha-mannosidase isoforms from sunflower (Helianthus annuus L.) hypocotyls (1989), Plant Sci., 62, 11-19.
[Shigematsu 1986] Shigematsu, Y.; Tsukahara, K.; Tanaka, T.; Takeuchi, M.; Ichishima, E. Molecular and enzymic properties of 1,2-alpha-D-mannosidase from Aspergillus saitoi (1986), Curr. Microbiol., 13, 43-46.
[Shigeta 1983] Shigeta, S.; Kubota, H.; Tamura, H. Purification and characterization of an alpha-mannosidase of sea-squirt (1983), J. Biochem., 94, 1827-1832.
[Van der Wilden 1983] Van der Wilden, W.; Chrispeels, M.J. Characterization of the isoenzymes of alpha-mannosidase located in the cell wall, protein bodies, and endoplasmatic reticulum of Phaseolus vulgaris cotyledons (1983), Plant Physiol., 71, 82-87.
[Plant 1982] Plant, A.R.; Moore, K.G. alpha-D-Mannosidase and alpha-D-galactosidase from protein bodies of Lupinus angustifolius cotyledons (1982), Phytochemistry, 21, 985-989.
[Ichishima 1981] Ichishima, E.; Arai, M.; Shigematsu, Y.; Kumagai, H.; Sumida-Tanaka, R. Purification of an acidic alpha-D-mannosidase from Aspergillus satoi and specific cleavage of 1,2-alpha-D-mannosidic linkage in yeast mannan (1981), Biochim. Biophys. Acta, 658, 45-53.
[Curdel 1980] Curdel, A.; Petek, F. Purification and properties of alpha-D-mannosidase from germinated seeds of Medicago sativa (alfalfa) (1980), Biochem. J., 185, 455-462.
[Paus 1977] Paus, E. Alpha-mannosidase from Phaseolus vulgaris. Composition and structural properties (1977), Eur. J. Biochem., 73, 155-161.
[Amano 1986] Amano, J.; Kobata, A. Purification and characterization of a novel alpha-mannosidase from Aspergillus saitoi (1986), J. Biochem., 99, 1645-1654.
[Kawar 2001] Kawar, Z.; Karaveg, K.; Moremen, K.W.; Jarvis, D.L. Insect cells encode a class II alpha-mannosidase with unique properties (2001), J. Biol. Chem., 276, 16335-16340.
[Nakajima 2003] Nakajima, M.; Imamura, H.; Shoun, H.; Wakagi, T. Unique metal dependency of cytosolic alpha-mannosidase from Thermotoga maritima, a hyperthermophilic bacterium (2003), Arch. Biochem. Biophys., 415, 87-93.
[Yamagishi 2002] Yamagishi, M.; Ishimizu, T.; Natsuka, S.; Hase, S. Co(II)-regulated substrate specificity of cytosolic alpha-mannosidase (2002), J. Biochem., 132, 253-256.
[Nakajima 2006] Nakajima, M.; Fushinobu, S.; Imamura, H.; Shoun, H.; Wakagi, T. Crystallization and preliminary X-ray analysis of cytosolic alpha-mannosidase from Thermotoga maritima (2006), Acta Crystallogr. Sect. F, 62, 104-105.
[Hossain 2009] Hossain, M.A.; Nakamura, K.; Kimura, Y. alpha-mannosidase involved in turnover of plant complex type N-glycans in tomato (Lycopersicum esculentum) fruits (2009), Biosci. Biotechnol. Biochem., 73, 140-146.
[Hossain 2010] Hossain, M.A.; Nakano, R.; Nakamura, K.; Hossain, M.T.; Kimura, Y. Molecular characterization of plant acidic alpha-mannosidase, a member of glycosylhydrolase family 38, involved in the turnover of N-glycans during tomato fruit ripening (2010), J. Biochem., 148, 603-616.
[Retamal 2012] Retamal, C.A.; Dias, A.J.; Brasil, F.C.; Lanzana, F.R.; Lopez, M.L. Alpha-mannosidase activity in stallion epididymal fluid and spermatozoa (2012), Theriogenology, 78, 252-262.